chrysene
Danio rerio, Comparative Toxicogenomics Database, MeSH C031180

Chrysene results in increased expression of mRNA:
- cyp1a (PMID 17112560)

Chrysene results in increased expression of protein:
- cyp1a (PMID 17112560)

Interactions in context:
- [benz(a)anthracene co-treated with benzo(k)fluoranthene co-treated with benzo(b)fluoranthene co-treated with chrysene co-treated with Benzo(a)pyrene] results in increased expression of AHRRB mRNA (PMID 27283969)
- [benz(a)anthracene co-treated with benzo(k)fluoranthene co-treated with benzo(b)fluoranthene co-treated with chrysene co-treated with Benzo(a)pyrene] results in increased expression of CYP1A mRNA (PMID 27283969)
- [fluoranthene co-treated with chrysene co-treated with naphthalene co-treated with acenaphthene co-treated with phenanthrene co-treated with fluorene co-treated with 2-methylnaphthalene] results in increased expression of CYP1A protein (PMID 29630969)
- [pyrene co-treated with fluoranthene co-treated with retene co-treated with benz(a)anthracene co-treated with chrysene co-treated with naphthalene co-treated with acenaphthene co-treated with phenanthrene co-treated with fluorene] results in increased expression of CYP1A protein (PMID 29630969)
- [benz(a)anthracene co-treated with benzo(k)fluoranthene co-treated with benzo(b)fluoranthene co-treated with chrysene co-treated with Benzo(a)pyrene] results in increased expression of GSTP1 mRNA (PMID 27283969)

Effects on cell and tissue processes:
- [chrysene affects larval behavior] which affects chemosensory behavior (PMID 29094189)
- [pyrene co-treated with fluoranthene co-treated with retene co-treated with benz(a)anthracene co-treated with chrysene co-treated with naphthalene co-treated with acenaphthene co-treated with phenanthrene co-treated with fluorene] results in decreased habituation (PMID 29630969)
- chrysene affects larval behavior (PMID 29094189)
- [chrysene affects larval behavior] which affects optomotor response (PMID 29094189)
- [[fluoranthene co-treated with chrysene co-treated with naphthalene co-treated with acenaphthene co-treated with phenanthrene co-treated with fluorene co-treated with 2-methylnaphthalene] affects response to light stimulus] which affects motor behavior (PMID 29630969)
- [[pyrene co-treated with fluoranthene co-treated with retene co-treated with benz(a)anthracene co-treated with chrysene co-treated with naphthalene co-treated with acenaphthene co-treated with phenanthrene co-treated with fluorene] affects response to light stimulus] which affects motor behavior (PMID 29630969)
- [pyrene co-treated with fluoranthene co-treated with retene co-treated with benz(a)anthracene co-treated with chrysene co-treated with naphthalene co-treated with acenaphthene co-treated with phenanthrene co-treated with fluorene] affects notochord development, in Notochord (PMID 29630969)
- [fluoranthene co-treated with chrysene co-treated with naphthalene co-treated with acenaphthene co-treated with phenanthrene co-treated with fluorene co-treated with 2-methylnaphthalene] affects response to light stimulus (PMID 29630969)
- [pyrene co-treated with fluoranthene co-treated with retene co-treated with benz(a)anthracene co-treated with chrysene co-treated with naphthalene co-treated with acenaphthene co-treated with phenanthrene co-treated with fluorene] affects response to light stimulus (PMID 29630969)
